GABA-transaminase deficiency
KEGG disease H01257
Also called: 4-Aminobutyrate aminotransferase deficiency
Category: Inherited metabolic disorder

GABA-transaminase deficiency is a very rare inborn error of GABA degradation. The phenotype of this deficiency includes psychomotor retardation, hypotonia, hyperreflexia, lethargy, refractory seizures, and electroencephalographic abnormalities.

Genes
  ABAT (4-aminobutyrate aminotransferase)

Pathways
  Alanine, aspartate and glutamate metabolism (hsa00250)
  GABAergic synapse (hsa04727)

Networks
  Neuroactive ligand signaling (nt06544)

Classification
  Human diseases in ICD-11 classification > 05 Endocrine, nutritional or metabolic diseases > Metabolic disorders > Inborn errors of metabolism > 5C59  Inborn errors of neurotransmitter metabolism
  Pathway-based classification of diseases > Signal transduction > nt06544  Neuroactive ligand signaling

Cross-references
  ICD-11: 5C59.1
  MeSH: C535407
  OMIM: 613163

References
  Medina-Kauwe LK et al. 4-Aminobutyrate aminotransferase (GABA-transaminase) deficiency. J Inherit Metab Dis 22:414-27 (1999) doi:10.1023/A:1005500122231
